slc22a4 (ZFIN:ZDB-GENE-040426-1517)
GO-CAM causal activity model. Organism: Danio rerio.

Annotated activities:
- slc22a4 acts causally upstream of or within inorganic anion transport [mutant phenotype: PMID 23709046]
- slc22a4 acts causally upstream of or within response to methylmercury [mutant phenotype: PMID 23709046]
- slc22a4 acts causally upstream of or within selenium compound metabolic process [direct assay: PMID 23709046]
- slc22a4 acts causally upstream of or within detoxification of mercury ion [direct assay: PMID 23709046]